A biochemical reaction

[Equation]
Ammeline + H2O <=> Ammelide + Ammonia

[Compounds]
* H2O (C00001, H2O)
* Ammonia (C00014, NH3)
* Ammeline (C08733, C3H5N5O)
* Ammelide (C08734, C3H4N4O2)

[Substrate-product pairs]
* Ammeline / Ammelide (RC01427)

[Pathways]
* Atrazine degradation (map00791)
* Microbial metabolism in diverse environments (map01120)

This reaction is melamine aminohydrolase.
KEGG reaction R06969

[Enzymes]
* melamine deaminase (EC 3.5.4.45)

[Orthologs]
* melamine deaminase (triA, K21593)

[Comment]
* ammeline aminohydrolase, TrzB

[Cross-references]
* RHEA: 26204
